Broadly Antiviral Activities of TAP1 through Activating the TBK1-IRF3-Mediated Type I Interferon Production
Broadly Antiviral Activities of TAP1 through Activating the TBK1-IRF3-Mediated Type I Interferon Production. Jin Zhao, et al. Int J Mol Sci. 2021 May;22(9):4668. PMC8125511, F5

Working model to illustrate the TAP1-involved innate signal pathway against broadly viral infections. TAP1 plays a critical factor in the profound virus-host interactions, especially in innate and adaptive immunity. TAP1 can regulate adaptive immunity through promoting the major histocompatibility complex (MHC) class I-mediated antigen presentation. Additionally, our study also demonstrated that TAP1 could promote type I interferon production through activating the TBK1-IRF3 signal pathway. Subsequently, Type I IFNs can bind to IFNAR2, then recruit IFNAR1, and consequently, form a signaling-competent ternary complex to activate the transcription factor IRF9 and ISGF3 complex, which is comprised of phosphorylated STAT1 and STAT2, through the JAK-STAT signal pathway. The activated ISGF3 can translocate to the nucleus and bind to IFN-stimulated response elements (ISREs) in the upstream promoter regions of ISGs, which can encode the numerous proteins with potent antiviral activities.

Automatic matches of the figure's words to Homo sapiens gene names (unchecked): IFNAR2, JAK1, STAT1, IFNAR1, TYK2, STAT2, IRF9, IRF3, TAP1, TBK1
Automatic matches of the figure's words to Mus musculus gene names (unchecked): Ifnar2, Jak1, Stat1, Ifnar1, Tyk2, Stat2, Irf9, Irf3, Tap1, Tbk1
